Regulated entity: ELP1
Type: protein
Organism: Homo sapiens
Identifier: O95163
Protein name: Elongator complex protein 1

Curated causal relations that act on it:
- MTOR (Serine/threonine-protein kinase mTOR) up-regulates the activity of ELP1 by phosphorylation at Ser1174 (SETSSVVsGSEMSGK).
  Evidence (PMID 29925953): Human ELP1 S1174 phosphorylation was triggered by insulin treatment, as shown by the specific phosphorylated (p)ELP1 (S1174) antibody, and addition of a phosphorylation-mutant variant of the ELP1 protein (ELP1(S1174A)) to ELP1-depleted BRAFV600E melanoma cells failed to rescue cell survival  In line with these findings, mTORC2 activity, but not mTORC1, was required for the insulin-induced phosphorylation of Elp1 S1174
- mTORC2 (complex: MTOR, EEF1A1, PRR5, RICTOR, DEPTOR, MLST8) up-regulates the activity of ELP1 by phosphorylation at Ser1174 (SETSSVVsGSEMSGK).
  Evidence (PMID 29925953): Human ELP1 S1174 phosphorylation was triggered by insulin treatment, as shown by the specific phosphorylated (p)ELP1 (S1174) antibody, and addition of a phosphorylation-mutant variant of the ELP1 protein (ELP1(S1174A)) to ELP1-depleted BRAFV600E melanoma cells failed to rescue cell survival  In line with these findings, mTORC2 activity, but not mTORC1, was required for the insulin-induced phosphorylation of Elp1 S1174